Pathway figure: Biogenic Amine Levels Markedly Increase in the Aqueous Humor of Individuals with Controlled Type 2 Diabetes
Paper: Biogenic Amine Levels Markedly Increase in the Aqueous Humor of Individuals with Controlled Type 2 Diabetes. Alejandro Lillo, et al. Int J Mol Sci. 2022 Nov;23(21):12752. PMC9658658, F3
Text mining of the figure suggests these Mus musculus genes: pc, Ace, Coc, act, di

Caption: Metabolic pathway map summarizing the results. In light blue, the metabolite whose concentration is reduced in diabetes samples; and in red, the metabolites whose concentration is increased in the diabetes samples (compared with values in samples from healthy controls). Molecules whose concentration was not determined are within ellipses; they are included as nodes in metabolism interconnections. Areas in color represent the main metabolic pathways. The mitochondria symbol indicates a molecule/group of molecules that may be in mitochondria or are directly/indirectly related to mitochondria.
